(5S)-hydroperoxy-(18R)-hydroxy-(6E,8Z,11Z,14Z,16E)-eicosapentaenoate = (5S,6S)-epoxy-(18R)-hydroxy-(7E,9E,11Z,14Z,16E)-eicosapentaenoate + H2O
Rhea reaction RHEA:50268

Left side:
- (5S)-hydroperoxy-(18R)-hydroxy-(6E,8Z,11Z,14Z,16E)-eicosapentaenoate [5(S)-hydroperoxy-18(R)-hydroxy-(6E,8Z,11Z,14Z,16E)-icosapentaenoate]: CHEBI:132218; formula C20H29O5, charge -1; SMILES CC[C@@H](O)/C=C/C=C\C/C=C\C/C=C\C=C\[C@H](CCCC(=O)[O-])OO
Right side:
- (5S,6S)-epoxy-(18R)-hydroxy-(7E,9E,11Z,14Z,16E)-eicosapentaenoate [5(S),6(S)-epoxy-18(R)-hydroxy-(7E,9E,11Z,14Z,16E)-icosapentaenoate]: CHEBI:132219; formula C20H27O4, charge -1; SMILES CC[C@@H](O)/C=C/C=C\C/C=C\C=C\C=C\[C@@H]1O[C@H]1CCCC(=O)[O-]
- H2O [water]: CHEBI:15377; formula H2O, charge 0; SMILES O
Reaction SMILES (left to right): CC[C@@H](O)/C=C/C=C\C/C=C\C/C=C\C=C\[C@H](CCCC(=O)[O-])OO>>CC[C@@H](O)/C=C/C=C\C/C=C\C=C\C=C\[C@@H]1O[C@H]1CCCC(=O)[O-].[H]O[H]
Status: approved, chemically balanced.
Specific form of: (5S)-hydroperoxy-18-hydroxy-(7E,9E,11Z,14Z,16E)-eicosapentaenoate = (5S,6S)-epoxy-18-hydroxy-(7E,9E,11Z,14Z,16E)-eicosapentaenoate + H2O (RHEA:50844)

Enzymes curated in Swiss-Prot (4 proteins, 4 organisms):
- Homo sapiens (Human): ALOX5, Polyunsaturated fatty acid 5-lipoxygenase (P09917; physiological direction left-to-right; experimental; PMID:21206090, PMID:17114001)
- Mesocricetus auratus (Golden hamster): ALOX5, Polyunsaturated fatty acid 5-lipoxygenase (P51399; physiological direction left-to-right; by similarity)
- Mus musculus (Mouse): Alox5, Polyunsaturated fatty acid 5-lipoxygenase (P48999; physiological direction left-to-right; by similarity)
- Rattus norvegicus (Rat): Alox5, Polyunsaturated fatty acid 5-lipoxygenase (P12527; physiological direction left-to-right; by similarity)

Literature: PMID:21206090, PMID:17114001
